Text mining of the figure suggests these Homo sapiens genes: PTEN, COL18A1, THBS2, ERBB2, ERBB3, CRP, JAK2, STAT3
Text mining of the figure suggests these Mus musculus genes: Pten, Col18a1, Thbs2, Erbb2, Erbb3, Crp, Jak2, Stat3

Caption: CSC-Exos regulate angiogenesis in cancer. Exosomes derived from lung cancer cells carry miR-23a, which target ZO-1 and promote angiogenesis in cancer. Melanoma cell-derived exosomal miR-155-5p induces a proangiogenic switch of cancer-associated fibroblasts via the SOCS1/JAK2/STAT3 signaling pathway. Exosomes derived from bladder cancer (BC) cells carry CRK, which promotes the expression of ErbB2/3 in BC cells and induces vascular growth in BC. Exosomes derived from gastric cancer (GC) cells contain miR-130a, which induces activation of c-MYB-related angiogenic factors and thereby promotes vascular growth. Glioma cell-derived exosomes (GDEs) carry miR-9, which targets and inhibits COL18A1, THBS2, PTCH1, and PHD3 to promote angiogenesis. miR-26a carried by glioma stem cell-derived exosomes (GSCs-Exo) activates the PI3K/Akt pathway by targeting PTEN to promote angiogenesis in human brain microvascular endothelial cells (HBMECs).
Paper: The Role of Cancer Stem Cell-Derived Exosomes in Cancer Progression. Xueting Li, et al. Stem Cells Int. 2022;2022:9133658. PMC9095362, F2
Pathway figure: Cancer Stem Cell-Derived Exosomes in Cancer Progression
